Organism: Homo sapiens
Source: CellTypist, cell subtype

Members (8):
1. CD3D, KIAA0087, MKI67, PCLAF, SYCP1, TOP2A, TPSG1, TRAV24

Category: Cycling T cells